enabled by RMD9 Scer
GO-CAM causal activity model. Organism: Saccharomyces cerevisiae S288C.
Gene products: RMD9

Activities:
1. mRNA 3'-UTR binding, enabled by RMD9 [direct assay: PMID 33876744]
   part of: mitochondrial mRNA processing (part of regulation of mitochondrial transcription) [PMID 33876744]